Intersections of Post-Transcriptional Gene Regulatory Mechanisms with Intermediary Metabolism
Intersections of Post-Transcriptional Gene Regulatory Mechanisms with Intermediary Metabolism. Waqar Arif, et al. Biochim Biophys Acta. ;1860(3):349-362. PMC5325806, Figure 2

A) Alternative splicing (AS) regulates metabolic activity through the production of functionally distinct protein isoforms. Fasting decreases glycolytic activity, increasing cellular NAD+ levels. Sirtuin-1 (SIRT1) binds NAD+, activating the transcription of peroxisome proliferator-activated receptor gamma coactivator 1-alpha (PGC-1α) and forkhead box protein O1 (FOXO1) while inhibiting sterol regulatory element-binding protein 1C (SREBP1c). SIRT1 activity increases gluconeogenesis, β-oxidation, and decreases fatty acid synthesis. The NAD+ metabolite, 2-O-acetyl-ADP-ribose (OAADPR) is bound by macroH2A1.1, leading to a transcriptional increase in proliferation-associated genes. The less active pyruvate kinase M2 (PKM2) isoform of pyruvate kinase shunts glycolytic intermediates into amino acid, fatty acid, and nucleotide synthesis. The less active ketohexokinase-A (KHK-A) isoform of ketohexokinase inhibits phosphate depletion and promotes nucleotide synthesis through activation of the pentose phosphate pathway (PPP). The macroH2A1.2 histone isoform is unable to bind NAD+ metabolites, resulting in loss of transcriptional activation. Under fasting conditions, upregulation of heterogeneous nuclear ribonucleoprotein K (hnRNP K) inhibits glucose-6-phosphate dehydrogenase (G6PD) splicing and PPP activation, reducing fatty acid and nucleotide synthesis. B) hnRNP K binds to the exonic splicing suppressor (ESS) in exon 12 of G6PD, inhibiting splicing. Fed states have opposite effects through the activation of Serine/Arginine-Rich Splicing Factor 3 (SRSF3) and increased G6PD expression. Activated SRSF3 binds the exonic splicing enhancer (ESE) in exon 12, promoting splicing. Low core body temperature induces Cold Inducible RNA Binding Protein (CIRBP) expression through a cold-responsive element in intron 1 that regulates splicing efficiency.

Automatic matches of the figure's words to Homo sapiens gene names (unchecked): SIRT1, FOXO1, PRPS1, HNRNPK, G6PD, CIRBP, SRSF3
